MNXR197777: thymidine diphosphate 4-keto-6-deoxy-D-glucose transaminase

Reaction: dTDP-4-dehydro-6-deoxy-D-galactose (MNXM1363973) + L-glutamate (MNXM741173) = dTDP-4-amino-4,6-dideoxy-D-galactose (MNXM1364391) + 2-oxoglutarate (MNXM1368744) + H(+) (MNXM1)
Mass and charge balanced.
Compounds:
- dTDP-4-dehydro-6-deoxy-D-galactose (MNXM1363973; chebi:16620), C16H24N2O15P2, charge 0, SMILES CC1=CN([C@H]2C[C@H](O)[C@@H](COP(=O)(O)OP(=O)(O)OC3O[C@H](C)C(=O)[C@H](O)[C@H]3O)O2)C(=O)NC1=O
- L-glutamate (MNXM741173; chebi:29985), C5H8NO4, charge -1, SMILES [NH3+][C@@H](CCC(=O)[O-])C(=O)[O-]
- dTDP-4-amino-4,6-dideoxy-D-galactose (MNXM1364391; chebi:15972), C16H27N3O14P2, charge 0, SMILES CC1=CN([C@H]2C[C@H](O)[C@@H](COP(=O)(O)OP(=O)(O)OC3O[C@H](C)[C@H](N)[C@H](O)[C@H]3O)O2)C(=O)NC1=O
- 2-oxoglutarate (MNXM1368744; chebi:16810), C5H4O5, charge -2, SMILES O=C([O-])CCC(=O)C(=O)[O-]
- H(+) (MNXM1; mnx:PROTON), H, charge 1, SMILES [H+]
EC numbers: 2.6.1.59 (dTDP-4-amino-4,6-dideoxygalactose transaminase)

The same reaction in each source database:
- ModelSEED rxn17655 (thymidine diphosphate 4-keto-6-deoxy-D-glucose transaminase; 2.6.1.59-RXN.c; dTDP-4,6-dideoxy-D-galactose:2-oxoglutarate aminotransferase; dTDP-4-amino-4,6-dideoxygalactose transaminase; thymidine diphosphoaminodideoxygalactose aminotransferase): 2-Oxoglutarate + CPD-14020 = L-Glutamate + DTDP-4-DEHYDRO-6-DEOXY-D-GALACTOSE
